Caption: Model relating NIN to NF perception and downstream events. The autoactivation of nodule organogenesis by CCaMK (DMI3) is dependent on NIN. Calcium spiking and the induction of ENOD11 expression are normal in Mtnin-1, demonstrating that NIN functions downstream of the early NF signaling pathway (indicated by bracket). All of the components of the early NF signaling pathway are also required for the induction of NIN expression. In addition, the expression of ENOD11 outside of the root responsive zone is suppressed by NIN. Recently published data demonstrates that nodule organogenesis requires cytokinin signaling in the root cortex (shown in gray), which is dependent on both NIN and NSP2. The NIN gene is also required for bacterial infection (as is HCL), suggesting NIN is involved in both epidermal and cortical cell responses. The precise relationship between HCL and NIN cannot be resolved in the work presented here. However, given that HCL expression does not depend on the early NF signaling pathway and autoactive CCaMK induces nodules to form in the hcl mutant, we conclude that HCL is not downstream of early NF signaling leading to nodule organogenesis. Arrows do not imply direct interactions.
Paper: Medicago truncatula NIN Is Essential for Rhizobial-Independent Nodule Organogenesis Induced by Autoactive Calcium/Calmodulin-Dependent Protein Kinase. John F. Marsh, et al. Plant Physiol. 2007 May;144(1):324-335. PMC1913781, F7
Pathway figure: Model relating NIN to NF perception and downstream events
